Enalaprilat
Rattus norvegicus, Comparative Toxicogenomics Database, MeSH D015773

Enalaprilat results in decreased expression of mRNA:
- Fn1, Serpine1, Tgfb1 (PMID 21795644)

Enalaprilat affects the expression of protein:
- Adrb1, Adrb2 (PMID 9260993)

Enalaprilat results in decreased expression of protein:
- Fn1, Tgfb1 (PMID 21795644)

Enalaprilat results in decreased expression of protein modified form:
- Agt (PMID 21795644)

Enalaprilat results in increased expression of mRNA:
- Ren (PMID 21795644)

Interactions in context:
- Enalaprilat inhibits the reaction [Dexamethasone results in decreased expression of GLUD1 mRNA] (PMID 32494933)
- Enalaprilat inhibits the reaction [Dexamethasone results in decreased expression of GLUD2 mRNA] (PMID 32494933)
- Enalaprilat inhibits the reaction [Dexamethasone results in increased expression of GRM1 mRNA] (PMID 32494933)
- Enalaprilat inhibits the reaction [Dexamethasone results in increased expression of HMGB1 mRNA] (PMID 32494933)
- Enalaprilat inhibits the reaction [Dexamethasone results in increased expression of HMGB1 protein] (PMID 32494933)
- [Enalaprilat co-treated with Daunorubicin] results in increased expression of PPARD mRNA (PMID 23834779)
- Enalaprilat inhibits the reaction [Dexamethasone results in increased expression of TLR4 mRNA] (PMID 32494933)

Effects on cell and tissue processes:
- Enalaprilat affects cytokine production involved in inflammatory response, in Paraventricular Hypothalamic Nucleus (PMID 24342267)
- Enalaprilat affects neurotransmitter biosynthetic process, in Paraventricular Hypothalamic Nucleus (PMID 24342267)
